Target: SHROOM2
Organism: Homo sapiens
Identifier: Q13796
Protein name: Protein Shroom2

Regulation collected from pathway and interaction resources:
- AR (Androgen receptor) regulates transcription of SHROOM2 [HTRIdb; PMID 20610535]
- Small molecules without a cited paper, each acts on SHROOM2: 6918011 [CancerDrugsDB]
- Binding partners, no direction known: FYN [DOMINO, SPIKE; PMID 17474147]; GRB2 [DOMINO, SPIKE; PMID 17474147]; NCK1 [DOMINO, SPIKE; PMID 17474147]; SRC [DOMINO, SPIKE; PMID 17474147]; YWHAG [HINT, HPRD; PMID 15324660, 33961781]

Intercellular roles and location: intracellular, plasma membrane, tight junction